Category: adhesion to other cells
Organism: Homo sapiens
Source: GO Intercell, mainclass

Members (986):
1. ABCA12, ABL1, ABL2, ACTB, ACTG1, ACTL6A, ACTL6B, ACTN1, ACVR1, ADA, ADAM19, ADAM8, ADAM9, ADAMTS18, ADD2, ADGRG1, ADGRL3, ADGRV1, ADIPOQ, ADORA2A, ADTRP, AFDN, AGER, AIF1, AJUBA, AKNA, AKT1, ALCAM, ALOX12, ALOX5, AMBRA1, AMIGO1, AMIGO2, AMIGO3, ANK3, ANXA1, ANXA2, ANXA9, AP3B1, AP3D1, APOA1, APOA4, ARG1, ARG2, ARID1A, ARID1B, ARID2, ARVCF, ASCL2, ASS1
2. ASTN1, ASTN2, ATP1B2, ATP2C1, B2M, B4GALNT2, BAD, BAIAP2, BAIAP2L1, BCL10, BCL2, BCL6, BHLHA15, BLOC1S4, BMI1, BMP2, BMP4, BMP5, BMP6, BMP7, BOC, BRD2, BRD4, BRD7, BSG, BTLA, BTN2A2, BTNL2, C1QTNF1, CADM1, CADM2, CADM3, CADM4, CAMSAP3, CARD11, CASP3, CAV1, CBFB, CBLB, CBLL1, CBLN1, CCDC88B, CCL19, CCL2, CCL21, CCL25, CCL28, CCL5, CCN1, CCN3
3. CCR2, CCR7, CD160, CD164, CD177, CD1D, CD2, CD200, CD200R1, CD209, CD24, CD27, CD274, CD276, CD28, CD2AP, CD300A, CD33, CD34, CD37, CD3E, CD4, CD40LG, CD44, CD46, CD47, CD5, CD55, CD58, CD6, CD69, CD70, CD74, CD80, CD81, CD83, CD84, CD86, CD9, CD93, CD99, CDC42EP1, CDH1, CDH10, CDH11, CDH12, CDH13, CDH15, CDH16, CDH17
4. CDH18, CDH19, CDH2, CDH20, CDH22, CDH23, CDH24, CDH26, CDH3, CDH4, CDH5, CDH6, CDH7, CDH8, CDH9, CDHR1, CDHR2, CDHR3, CDHR4, CDHR5, CDK5R1, CDON, CDSN, CEACAM1, CEACAM5, CEACAM6, CEACAM8, CEBPB, CELA2A, CELSR1, CELSR2, CELSR3, CERCAM, CHST2, CHST4, CITED2, CLDN1, CLDN10, CLDN11, CLDN12, CLDN14, CLDN15, CLDN16, CLDN17, CLDN18, CLDN19, CLDN2, CLDN20, CLDN22, CLDN23
5. CLDN3, CLDN4, CLDN5, CLDN6, CLDN7, CLDN8, CLDN9, CLEC4G, CLEC4M, CLECL1P, CLIC1, CLSTN1, CLSTN2, CLSTN3, CNN3, CNTN1, CNTN2, CNTN4, CNTN5, CNTN6, COL13A1, COL14A1, COL19A1, COL8A2, COMP, CORO1A, CPLANE2, CR1, CRB1, CRB2, CRNN, CRTAM, CSK, CSRP1, CSTA, CTLA4, CTNNA1, CTNNA2, CTNNA3, CTNNB1, CTNND1, CTNND2, CTSG, CX3CL1, CX3CR1, CXADR, CXCL12, CXCL13, CYFIP2, CYLD
6. CYP1B1, CYRIB, DAB1, DAPL1, DCC, DCHS1, DCHS2, DENND6A, DHPS, DLG1, DLG2, DLG3, DLG4, DLG5, DNAJA3, DNAJB6, DOCK8, DPP4, DSC1, DSC2, DSC3, DSCAM, DSCAML1, DSG1, DSG2, DSG3, DSG4, DSP, DTX1, DUSP10, DUSP22, DUSP3, EBI3, EFNA5, EFNB1, EFNB2, EFNB3, EGFR, EGR3, ELANE, ELFN1, ELFN2, EMB, EMILIN1, EMILIN2, ENTPD1, EP300, EPB41L5, EPCAM, EPHA7
7. EPHB3, EPO, ERBB2, ESAM, ETS1, EXT1, EZR, F11R, F2RL3, FADD, FAT1, FAT2, FAT3, FAT4, FBLIM1, FBXO38, FCHO1, FER, FERMT3, FGA, FGB, FGFRL1, FGG, FGL1, FGL2, FIBP, FLNA, FLOT1, FLOT2, FLRT3, FNDC3A, FOXA1, FOXA2, FOXF1, FOXJ1, FOXO3, FOXP3, FSTL3, FUT3, FUT4, FUT7, FUT9, FXYD5, FYN, GATA1, GATA3, GATA5, GCNT1, GCNT2, GFUS
8. GLDN, GLI2, GLI3, GLMN, GNAS, GNRH1, GOLGA1, GOLPH3, GP6, GPAM, GPC4, GPNMB, GPR65, GRB2, GRID2, GTPBP4, HAS2, HAVCR2, HBB, HES1, HFE, HHLA2, HLA-A, HLA-DMA, HLA-DMB, HLA-DOA, HLA-DOB, HLA-DPA1, HLA-DPB1, HLA-DQA1, HLA-DQA2, HLA-DQB1, HLA-DQB2, HLA-DRA, HLA-DRB1, HLA-DRB3, HLA-DRB4, HLA-DRB5, HLA-E, HLA-G, HLX, HMCN1, HMCN2, HMGB1, HSPB1, HSPD1, HSPH1, HTN1, HTR2A, ICAM1
9. ICAM2, ICAM3, ICAM4, ICAM5, ICOS, ICOSLG, IDO1, IFNA2, IFNB1, IFNG, IFNL1, IGDCC3, IGDCC4, IGF1, IGF2, IGFBP2, IGSF11, IGSF5, IGSF9, IHH, IL10, IL12A, IL12B, IL12RB1, IL15, IL18, IL1A, IL1B, IL1RAP, IL1RAPL1, IL1RL2, IL1RN, IL2, IL20RB, IL21, IL23A, IL23R, IL2RA, IL2RG, IL36B, IL4, IL4I1, IL4R, IL6, IL6ST, IL7, IL7R, ILDR2, ILK, IRAK1
10. IRF1, ITCH, ITGA1, ITGA10, ITGA11, ITGA2, ITGA2B, ITGA3, ITGA4, ITGA5, ITGA6, ITGA7, ITGA8, ITGA9, ITGAD, ITGAE, ITGAL, ITGAM, ITGAV, ITGAX, ITGB1, ITGB2, ITGB3, ITGB4, ITGB5, ITGB6, ITGB7, ITGB8, ITGBL1, ITPKB, IZUMO1, JAG1, JAK1, JAK2, JAK3, JAM2, JAM3, JAML, JUP, KAT5, KIF26B, KIFAP3, KIFC3, KIRREL1, KIRREL2, KIRREL3, KIT, KITLG, KLF4, KLHL22
11. KLHL25, KLRK1, KRT18, L1CAM, LAG3, LAMA3, LAMB1, LAPTM5, LAX1, LCK, LEF1, LEP, LGALS1, LGALS2, LGALS3, LGALS7B, LGALS8, LGALS9, LGALS9B, LGALS9C, LILRB1, LILRB2, LILRB4, LIMS1, LIMS2, LOXL3, LPP, LRFN3, LRFN4, LRFN5, LRG1, LRP5, LRP6, LRRC32, LRRC4, LRRC4B, LRRC4C, LRRC7, LYN, MAD1L1, MAD2L2, MADCAM1, MAG, MAGI1, MALT1, MAP2K1, MAP2K5, MAP3K8, MAPK14, MAPK3
12. MAPK7, MARCHF7, MBP, MDGA1, MDK, MEGF10, MEGF11, METAP1, METTL3, MFSD2B, MIA3, MINK1, MIP, MMP24, MMRN1, MPZ, MPZL2, MSN, MTOR, MUC21, MYADM, MYH9, MYL12A, MYL9, MYO10, MYOT, MYPN, NCAM2, NCK1, NCK2, NCKAP1L, NDFIP1, NECTIN1, NECTIN2, NECTIN3, NECTIN4, NEGR1, NEO1, NEXMIF, NEXN, NF2, NFASC, NFAT5, NFKBID, NFKBIZ, NINJ1, NINJ2, NKAP, NLGN1, NLGN2
13. NLGN3, NLGN4X, NLGN4Y, NLRP3, NOD2, NODAL, NOTCH1, NOTCH4, NPHP1, NPHP4, NPHS1, NPNT, NPTN, NR4A3, NR5A2, NRARP, NRCAM, NRXN1, NRXN2, NRXN3, NT5E, NTN1, NTNG1, NTNG2, OLR1, OPA1, P2RY12, PAG1, PAK4, PALLD, PARP12, PARVA, PAWR, PBRM1, PCDH1, PCDH10, PCDH11X, PCDH11Y, PCDH12, PCDH15, PCDH17, PCDH18, PCDH19, PCDH20, PCDH7, PCDH8, PCDH9, PCDHA1, PCDHA10, PCDHA11
14. PCDHA12, PCDHA13, PCDHA2, PCDHA3, PCDHA4, PCDHA5, PCDHA6, PCDHA7, PCDHA8, PCDHA9, PCDHAC1, PCDHAC2, PCDHB1, PCDHB10, PCDHB11, PCDHB12, PCDHB13, PCDHB14, PCDHB15, PCDHB16, PCDHB18P, PCDHB2, PCDHB3, PCDHB4, PCDHB5, PCDHB6, PCDHB7, PCDHB8, PCDHB9, PCDHGA1, PCDHGA10, PCDHGA11, PCDHGA12, PCDHGA2, PCDHGA3, PCDHGA4, PCDHGA5, PCDHGA6, PCDHGA7, PCDHGA8, PCDHGA9, PCDHGB1, PCDHGB2, PCDHGB3, PCDHGB4, PCDHGB5, PCDHGB6, PCDHGB7, PCDHGC3, PCDHGC4
15. PCDHGC5, PCK1, PDCD1, PDCD1LG2, PDGFRA, PDIA2, PDIA3, PDLIM1, PDLIM5, PDPK1, PDPN, PEAR1, PECAM1, PELI1, PERP, PHF10, PIEZO1, PIK3CB, PIK3CD, PIK3CG, PIK3R6, PIP5K1C, PKD1, PKD1L1, PKHD1, PKP1, PKP2, PKP3, PKP4, PLA2G2A, PLA2G2D, PLA2G2F, PLA2G5, PLAUR, PLEK, PLEKHA7, PLEKHG4B, PLG, PLPP3, PLXNB2, PLXNB3, PNP, PODXL, PODXL2, POPDC1, PPARA, PPIA, PPM1F, PPP1CA, PPP3CA
16. PRDX2, PRICKLE1, PRKAA1, PRKAR1A, PRKCA, PRKCD, PRKCQ, PRKCZ, PRKD1, PRKG1, PRNP, PRTG, PSEN1, PSG11, PSG2, PSG5, PTK2, PTK7, PTPN11, PTPN2, PTPN22, PTPN23, PTPN6, PTPRC, PTPRD, PTPRF, PTPRG, PTPRM, PTPRR, PTPRS, PTPRT, PTPRU, PVR, PYCARD, RAB10, RAC2, RAG1, RAG2, RAP1GAP, RAP2B, RARA, RASAL3, RASGRP1, RC3H1, RC3H2, REG3A, RELA, RET, RGCC, RHOA
17. RHOH, RIC8A, RIPK2, RIPOR2, RNASE10, ROBO1, ROBO2, ROBO3, ROBO4, ROCK1, ROPN1B, RPS3, RUNX1, RUNX3, S100A11, S100A8, S100A9, SART1, SASH3, SCARF1, SCARF2, SCGB1A1, SCRIB, SDC4, SDK1, SDK2, SELE, SELENOK, SELL, SELP, SELPLG, SEMA4D, SERPINB8, SERPINE2, SERPINF2, SFN, SFTPD, SH2B3, SHB, SHC1, SHH, SIGLEC1, SIRPA, SIRPB1, SIRPG, SKAP1, SLAMF1, SLC39A8, SLC4A2, SLC6A4
18. SLC7A1, SLC7A11, SLITRK1, SLITRK2, SLITRK3, SLITRK5, SMAD7, SMARCA2, SMARCA4, SMARCB1, SMARCC1, SMARCC2, SMARCD1, SMARCD2, SMARCD3, SMARCE1, SOCS1, SOCS5, SOCS6, SOX12, SOX13, SOX2, SOX4, SOX9, SPARCL1, SPECC1L, SPI1, SPINT2, SPN, SPTA1, SRC, SRF, SRPX2, ST3GAL4, STAT5A, STAT5B, STK10, STXBP1, STXBP3, STXBP6, SWAP70, SYK, TARM1, TBX21, TENM2, TENM3, TENM4, TESPA1, TFRC, TGFB1
19. TGFB2, TGFBR2, THBS4, THY1, TIGIT, TJP1, TJP2, TJP3, TLN1, TLN2, TMEM131L, TMEM47, TMIGD1, TMIGD2, TMOD3, TMX1, TNF, TNFAIP8L2, TNFRSF13C, TNFRSF14, TNFRSF21, TNFSF11, TNFSF13B, TNFSF14, TNFSF18, TNFSF4, TNFSF9, TNIP1, TNR, TNXB, TRAF6, TRIM29, TRO, TRPV4, TSPAN32, TSPAN9, TTYH1, TUBB1, TWSG1, TYK2, TYRO3, UBASH3B, UFL1, UMOD, UNC5D, USP5, VAV1, VCAM1, VCL, VEGFA
20. VEZT, VMP1, VNN1, VPS33B, VSIG10, VSIG10L2, VSIG4, VSIR, VTCN1, WNK1, WNT1, WNT10B, WNT3A, WNT4, WNT5A, WNT7B, XBP1, XCL1, XG, YES1, YTHDF2, YWHAG, ZAN, ZAP70, ZBTB1, ZBTB16, ZBTB7B, ZC3H12A, ZC3H8, ZDHHC2, ZDHHC21, ZFP36L1, ZMIZ1, ZNF703, ZP3, ZP4